Pathway: L-valine biosynthesis
Organism: Neisseria gonorrhoeae (strain ATCC 700825 / FA 1090)

Class: Amino-acid biosynthesis

Sub-pathway: L-valine from pyruvate
Step 2 of 4: Ketol-acid reductoisomerase (NADP(+)), gene ilvC (NGO_1233), UniProt Q5F7E5, EC 1.1.1.86
  (2R)-2,3-dihydroxy-3-methylbutanoate + NADP(+) = (2S)-2-acetolactate + NADPH + H(+) [RHEA:22068]
  (2R,3R)-2,3-dihydroxy-3-methylpentanoate + NADP(+) = (S)-2-ethyl-2-hydroxy-3-oxobutanoate + NADPH + H(+) [RHEA:13493]
  Cofactors: Mg(2+)
  Function: Involved in the biosynthesis of branched-chain amino acids (BCAA). Catalyzes an alkyl-migration followed by a ketol-acid reduction of (S)-2-acetolactate (S2AL) to yield (R)-2,3-dihydroxy-isovalerate. In the isomerase reaction, S2AL is rearranged via a Mg-dependent methyl migration to produce 3-hydroxy-3-methyl-2-ketobutyrate (HMKB). In the reductase reaction, this 2-ketoacid undergoes a metal-dependent reduction by NADPH to yield (R)-2,3-dihydroxy-isovalerate.
  Evidence for the pathway: by sequence model
Step 3 of 4: Dihydroxy-acid dehydratase, gene ilvD (NGO_0809), UniProt Q5F8G6, EC 4.2.1.9
  (2R)-2,3-dihydroxy-3-methylbutanoate => 3-methyl-2-oxobutanoate + H2O [RHEA:24809]
  (2R,3R)-2,3-dihydroxy-3-methylpentanoate => (S)-3-methyl-2-oxopentanoate + H2O [RHEA:27694]
  Cofactors: [2Fe-2S] cluster, Mg(2+)
  Function: Functions in the biosynthesis of branched-chain amino acids. Catalyzes the dehydration of (2R,3R)-2,3-dihydroxy-3-methylpentanoate (2,3-dihydroxy-3-methylvalerate) into 2-oxo-3-methylpentanoate (2-oxo-3-methylvalerate) and of (2R)-2,3-dihydroxy-3-methylbutanoate (2,3-dihydroxyisovalerate) into 2-oxo-3-methylbutanoate (2-oxoisovalerate), the penultimate precursor to L-isoleucine and L-valine, respectively.
  Evidence for the pathway: by sequence model
